Signed pathway graph from Reactome. Organism: Homo sapiens.

GLUT7/11 activates or gives rise to (+) D-fructose
SLC2A5 activates or gives rise to (+) D-fructose
SLC2A9 activates or gives rise to (+) Urate

Genes (2): SLC2A5, SLC2A9

Pathway: Class II GLUTs